Very-Long-Chain-oxoacyl-CoAs (cpd28328) in ModelSEED biochemistry

formula C44H73N7O18P3RS, charge -4; SMILES *CCCCCCCCCCCCCCCCCCCCC(=O)CC(=O)SCCNC(=O)CCNC(=O)[C@H](O)C(C)(C)COP(=O)([O-])OP(=O)([O-])OC[C@H]1O[C@@H](n2cnc3c(N)ncnc32)[C@H](O)[C@@H]1OP(=O)([O-])[O-]

Synonyms: a very-long-chain oxoacyl-CoA

MetaCyc Very-Long-Chain-oxoacyl-CoAs

Formed in:
- Malonyl-CoA + Very-long-Chain-234-Saturated-acyl-CoAs <=> CoA + CO2 + Very-Long-Chain-oxoacyl-CoAs (rxn24385, EC 2.3.1.-)
- NADP + Very-Long-Chain-3-Hydroxyacyl-CoAs <=> NADPH + H+ + Very-Long-Chain-oxoacyl-CoAs (rxn24388, EC 1.1.1.-)